fzd6 (ZFIN:ZDB-GENE-040426-1451)
Organism: Danio rerio
Type: Gene Ontology causal activity model

Annotated activities:
- fzd6 acts causally upstream of or within angiogenesis [mutant phenotype: PMID 19389629]
- fzd6 acts causally upstream of or within embryonic cranial skeleton morphogenesis [mutant phenotype: PMID 26436110]